beta-D-Glc-(1->4)-alpha-L-Rha-(1->3)-beta-D-Glc (cpd21205) in ModelSEED biochemistry

formula C18H32O15, charge 0, mass 488.0; SMILES C[C@@H]1O[C@@H](O[C@H]2[C@H](O)[C@@H](CO)OC(O)[C@@H]2O)[C@H](O)[C@H](O)[C@H]1O[C@@H]1O[C@H](CO)[C@@H](O)[C@H](O)[C@H]1O; InChIKey CWVRQJBCBCTFLT-CIVPZROJSA-N

Synonyms: beta-D-Glc-(1->4)-alpha-L-Rha-(1->3)-D-Glc; beta-D-Glcp-(1->4)-alpha-L-Rhap-(1->3)-D-Glcp; beta-D-Glcp-(1->4)-alpha-L-Rhap-(1->3)-beta-D-Glcp; beta-D-glucopyranosyl-(1->4)-6-deoxy-alpha-L-mannopyranosyl-(1->3)-D-glucopyranose; beta-D-glucopyranosyl-(1->4)-alpha-L-rhamnopyranosyl-(1->3)-D-glucopyranose; beta-D-glucosyl-(1->4)-alpha-L-rhamnosyl-(1->3)-D-glucose

KEGG C19966; MetaCyc CPD-13188; ChEBI 134389

Formed in:
- H2O + beta-D-4-Deoxy-delta4-GlcA-(1->4)-beta-D-Glc-(1->4)-alpha-L-Rha-(1->3)-beta-D-Glc <=> 5-Dehydro-4-deoxy-D-glucuronate + beta-D-Glc-(1->4)-alpha-L-Rha-(1->3)-beta-D-Glc (rxn16672, EC 3.2.1.179)
- H2O [inside] + ATP [inside] + beta-D-Glc-(1->4)-alpha-L-Rha-(1->3)-beta-D-Glc [outside] => ADP [inside] + Phosphate [inside] + H+ [inside] + beta-D-Glc-(1->4)-alpha-L-Rha-(1->3)-beta-D-Glc [inside] (rxn18508, EC 3.6.3.18)
- H2O + beta-D-4-Deoxy-delta4-GlcA-(1->4)-beta-D-Glc-(1->4)-alpha-L-Rha-(1->3)-beta-D-Glc <=> 5-keto-4-deoxyuronate + beta-D-Glc-(1->4)-alpha-L-Rha-(1->3)-beta-D-Glc (rxn22732, EC 3.2.1.179)